ethanol degradation II
Source: HumanCyc, through Pathway Commons. Organism: Homo sapiens.
Genes (6): ACSS1, ACSS2, ACSS3, ADH1B, ALDH2, ALDH3A2
Small molecules (11): PE-NMe2(16:1(9Z)/22:5(7Z,10Z,13Z,16Z,19Z)); acetaldehyde; acetate; acetoacetate; acetyl-CoA(4-); adenosine 5'-monophosphate(2-); coenzyme A(4-); ethanol; fomepizole; propionate; sulfoxide
The pairs below are inferred automatically from reactions and complexes. Any citations are for those, not for the pair itself.

Relations between its molecules:
Each of acetoacetate, propionate affects ACSS2 [PMID 10843999].
PE-NMe2(16:1(9Z)/22:5(7Z,10Z,13Z,16Z,19Z)) affects ADH1B [PMID 12726989, 12855684].
sulfoxide affects ADH1B [PMID 12726989].
fomepizole affects ADH1B [PMID 12296966, 12726989, 21167143].
ADH1B catalyses a step that precedes the step catalysed by ALDH2 [PMID 8512495, 8850269, 9273829, 10631996, 10780266, 10826103 and 12 more]; ALDH3A2 [PMID 2296157, 3161078, 6487654, 9823300, 11762128, 12071861 and 4 more].
ALDH2 catalyses a step that precedes the step catalysed by ACSS1 [PMID 18196, 4065146, 4326157, 10631996, 11150295, 16788062 and 6 more]; ACSS2 [PMID 10631996, 10843999]; ACSS3 [PMID 18196, 4065146, 10631996, 16788062, 17762044, 20616185].
ALDH3A2 catalyses a step that precedes the step catalysed by ACSS1, ACSS3; ACSS2 [PMID 10843999, 12616643, 12623130].
acetaldehyde is consumed under control of ALDH2 [PMID 18196, 4065146, 8512495, 8850269, 9273829, 10631996 and 17 more]; ALDH3A2 [PMID 12616643].
ethanol is consumed under control of ADH1B [PMID 9982, 270680, 427099, 1755855, 1985938, 4504607 and 12 more].
Each of acetate, coenzyme A(4-) is consumed under control of ACSS1 [PMID 4326157, 11150295, 16788062, 17762044]; ACSS2 [PMID 10843999, 12623130]; ACSS3 [PMID 16788062, 17762044].
acetaldehyde is used to produce acetate [PMID 18196, 4065146, 10631996, 12616643, 18983992, 18983993 and 3 more].
ethanol is used to produce acetaldehyde [PMID 9982, 270680, 409715, 427099, 1755855, 1985938 and 20 more].
acetate is used to produce adenosine 5'-monophosphate(2-) [PMID 16788062, 17762044]; acetyl-CoA(4-) [PMID 4326157, 10843999, 11150295, 12623130, 16788062, 17762044].
coenzyme A(4-) is used to produce adenosine 5'-monophosphate(2-) [PMID 3705620, 5862532, 7061490, 7061494, 10198260, 10434065 and 28 more]; acetyl-CoA(4-) [PMID 238571, 676035, 1121274, 1127438, 1358203, 1371749 and 117 more].
ACSS1 controls production of adenosine 5'-monophosphate(2-) [PMID 16788062, 17762044]; acetyl-CoA(4-) [PMID 4326157, 11150295, 16788062, 17762044].
ACSS2 controls production of adenosine 5'-monophosphate(2-) [PMID 10843999]; acetyl-CoA(4-) [PMID 10843999, 12623130].
ACSS3 controls production of acetyl-CoA(4-), adenosine 5'-monophosphate(2-) [PMID 16788062, 17762044].
ADH1B controls production of acetaldehyde [PMID 9982, 270680, 427099, 1755855, 1985938, 4504607 and 9 more].
ALDH2 controls production of acetate [PMID 18196, 4065146, 10631996, 18983992, 18983993, 19382904 and 2 more].
ALDH3A2 controls production of acetate [PMID 12616643].
acetate reacts with coenzyme A(4-) [PMID 4326157, 10843999, 11150295, 12623130, 16788062, 17762044].